CDK5RAP2 (CDK5 regulatory subunit associated protein 2)
Signalling relations curated in SPIKE. Organism: Homo sapiens.

Interacts with: NEFL (IP) [PMID 16169070]; ABCA2 (Y2H) [PMID 12421765, 17145710]; HAP1 (IP) [PMID 16169070, 16713569]; ZPR1 (IP) [PMID 16169070]; SIAH1 (IP) [PMID 16713569]; TBC1D4 (Y2H) [PMID 17145710]; MAGEH1 (IP) [PMID 16169070]; CRMP1 (IP) [PMID 16169070]; STK36 (Y2H) [PMID 12421765]; EEF1G (IP) [PMID 16169070]; PSMC5 (IP) [PMID 16713569]; PTN (IP) [PMID 16169070, 16713569]; KAT5 (IP) [PMID 16169070]; SENP2 (IP) [PMID 16169070]; LUC7L2 (IP) [PMID 16169070]; ARHGAP19 (IP) [PMID 16713569]; ERG28 (IP) [PMID 16169070]